4,4'-bisphenol F
Mus musculus, Comparative Toxicogenomics Database, MeSH C008745

4,4'-bisphenol F results in increased expression of mRNA:
- Ccl2, Cd80, Cd86, H2-Aa, H2-K1, Il1b, Il6, Nos2, Ptgs2, Socs3, Tnf (PMID 32044397)
- Cyp11a1, Cyp17a1, Cyp19a1, Esr1, Esr2, Esrrg, Hsd17b3, Star (PMID 30196065)
- Cyp51, Srd5a1 (PMID 25576683)

4,4'-bisphenol F results in increased expression of protein:
- Nos2, Ptgs2, Socs3 (PMID 32044397)

4,4'-bisphenol F results in decreased expression of mRNA:
- Arg1, Il10 (PMID 32044397)

4,4'-bisphenol F results in increased secretion of protein:
- Il17a, Il22 (PMID 32911021)

4,4'-bisphenol F results in increased phosphorylation of protein:
- Jak2, Stat3 (PMID 32044397)

4,4'-bisphenol F results in decreased expression of protein:
- Arg1 (PMID 32044397)

Interactions in context:
- alpha-cyano-(3,4-dihydroxy)-N-benzylcinnamide inhibits the reaction [4,4'-bisphenol F results in decreased expression of ARG1 mRNA] (PMID 32044397)
- alpha-cyano-(3,4-dihydroxy)-N-benzylcinnamide inhibits the reaction [4,4'-bisphenol F results in decreased expression of ARG1 protein] (PMID 32044397)
- Fulvestrant inhibits the reaction [4,4'-bisphenol F results in decreased expression of ARG1 mRNA] (PMID 32044397)
- Fulvestrant inhibits the reaction [4,4'-bisphenol F results in decreased expression of ARG1 protein] (PMID 32044397)
- 2-methyl-2H-pyrazole-3-carboxylic acid (2-methyl-4-o-tolylazophenyl)amide inhibits the reaction [4,4'-bisphenol F results in increased secretion of IL17A protein] (PMID 32911021)
- 2-methyl-2H-pyrazole-3-carboxylic acid (2-methyl-4-o-tolylazophenyl)amide inhibits the reaction [4,4'-bisphenol F results in increased secretion of IL22 protein] (PMID 32911021)
- alpha-cyano-(3,4-dihydroxy)-N-benzylcinnamide inhibits the reaction [4,4'-bisphenol F results in increased phosphorylation of JAK2 protein] (PMID 32044397)
- Fulvestrant inhibits the reaction [4,4'-bisphenol F results in increased phosphorylation of JAK2 protein] (PMID 32044397)
- alpha-cyano-(3,4-dihydroxy)-N-benzylcinnamide inhibits the reaction [4,4'-bisphenol F results in increased expression of NOS2 mRNA] (PMID 32044397)
- alpha-cyano-(3,4-dihydroxy)-N-benzylcinnamide inhibits the reaction [4,4'-bisphenol F results in increased expression of NOS2 protein] (PMID 32044397)
- Fulvestrant inhibits the reaction [4,4'-bisphenol F results in increased expression of NOS2 mRNA] (PMID 32044397)
- Fulvestrant inhibits the reaction [4,4'-bisphenol F results in increased expression of NOS2 protein] (PMID 32044397)
- alpha-cyano-(3,4-dihydroxy)-N-benzylcinnamide inhibits the reaction [4,4'-bisphenol F results in increased expression of PTGS2 mRNA] (PMID 32044397)
- alpha-cyano-(3,4-dihydroxy)-N-benzylcinnamide inhibits the reaction [4,4'-bisphenol F results in increased expression of PTGS2 protein] (PMID 32044397)
- Fulvestrant inhibits the reaction [4,4'-bisphenol F results in increased expression of PTGS2 mRNA] (PMID 32044397)
- Fulvestrant inhibits the reaction [4,4'-bisphenol F results in increased expression of PTGS2 protein] (PMID 32044397)
- alpha-cyano-(3,4-dihydroxy)-N-benzylcinnamide inhibits the reaction [4,4'-bisphenol F results in increased expression of SOCS3 mRNA] (PMID 32044397)
- alpha-cyano-(3,4-dihydroxy)-N-benzylcinnamide inhibits the reaction [4,4'-bisphenol F results in increased expression of SOCS3 protein] (PMID 32044397)
- Fulvestrant inhibits the reaction [4,4'-bisphenol F results in increased expression of SOCS3 mRNA] (PMID 32044397)
- Fulvestrant inhibits the reaction [4,4'-bisphenol F results in increased expression of SOCS3 protein] (PMID 32044397)
- alpha-cyano-(3,4-dihydroxy)-N-benzylcinnamide inhibits the reaction [4,4'-bisphenol F results in increased phosphorylation of STAT3 protein] (PMID 32044397)
- Fulvestrant inhibits the reaction [4,4'-bisphenol F results in increased phosphorylation of STAT3 protein] (PMID 32044397)

Effects on cell and tissue processes:
- 4,4'-bisphenol F results in increased DNA methylation on cytosine, in Spermatocytes, Cell Line (PMID 30196065)
- 4,4'-bisphenol F affects histone H3-K27 demethylation, in Oocytes (PMID 33476676)
- 4,4'-bisphenol F results in increased macrophage activation involved in immune response, in RAW 264.7 Cells (PMID 32044397)
- [4,4'-bisphenol F results in increased macrophage activation involved in immune response] which results in increased expression of ITGAX protein, in RAW 264.7 Cells (PMID 32044397)
- alpha-cyano-(3,4-dihydroxy)-N-benzylcinnamide inhibits the reaction [4,4'-bisphenol F results in increased macrophage activation involved in immune response], in RAW 264.7 Cells (PMID 32044397)
- alpha-cyano-(3,4-dihydroxy)-N-benzylcinnamide inhibits the reaction [[4,4'-bisphenol F results in increased macrophage activation involved in immune response] which results in increased expression of ITGAX protein], in RAW 264.7 Cells (PMID 32044397)
- Fulvestrant inhibits the reaction [4,4'-bisphenol F results in increased macrophage activation involved in immune response], in RAW 264.7 Cells (PMID 32044397)
- Fulvestrant inhibits the reaction [[4,4'-bisphenol F results in increased macrophage activation involved in immune response] which results in increased expression of ITGAX protein], in RAW 264.7 Cells (PMID 32044397)
- 4,4'-bisphenol F results in decreased metaphase plate congression, in Oocytes (PMID 33476676)
- [2,3-bis(4-hydroxyphenyl)-propionitrile results in increased susceptibility to [bisphenol A co-treated with 4,4'-bisphenol F co-treated with bisphenol S]] which results in increased negative regulation of cell population proliferation, in Spermatocytes, Cell Line (PMID 30196065)
- [4,4',4''-(4-propyl-((1)H)-pyrazole-1,3,5-triyl) tris-phenol co-treated with [bisphenol A co-treated with 4,4'-bisphenol F co-treated with bisphenol S]] results in increased negative regulation of cell population proliferation, in Spermatocytes, Cell Line (PMID 30196065)
- 4,4'-bisphenol F promotes the reaction [2,3-bis(4-hydroxyphenyl)-propionitrile results in increased negative regulation of cell population proliferation], in Spermatocytes, Cell Line (PMID 30196065)
- 4,4'-bisphenol F results in increased negative regulation of cell population proliferation, in RAW 264.7 Cells (PMID 32044397)
- [bisphenol A co-treated with 4,4'-bisphenol F co-treated with bisphenol S] promotes the reaction [2,3-bis(4-hydroxyphenyl)-propionitrile results in increased negative regulation of cell population proliferation], in Spermatocytes, Cell Line (PMID 30196065)
- 4,4'-bisphenol F results in increased negative regulation of oocyte maturation, in Oocytes (PMID 33476676)
- 4,4'-bisphenol F results in increased negative regulation of phagocytosis, in RAW 264.7 Cells (PMID 32044397)
- 4,4'-bisphenol F results in increased positive regulation of cell death, in Spermatocytes, Cell Line (PMID 30196065)
- [Fulvestrant co-treated with 4-(6-bromo-1,3-benzodioxol-5-yl)-3a,4,5,9b-3H-cyclopenta(c)quinoline co-treated with 4,4'-bisphenol F] results in increased positive regulation of cell population proliferation, in Spermatocytes, Cell Line (PMID 30196065)
- [U 0126 co-treated with [bisphenol A co-treated with 4,4'-bisphenol F co-treated with bisphenol S]] results in increased positive regulation of cell population proliferation, in Spermatocytes, Cell Line (PMID 30196065)
- 4,4'-bisphenol F results in increased positive regulation of mitochondrial membrane permeability, in Spermatocytes, Cell Line (PMID 30196065)
- 4,4'-bisphenol F results in increased positive regulation of progesterone biosynthetic process, in Leydig Cells, Cell Line (PMID 25576683)
- 4,4'-bisphenol F results in increased positive regulation of testosterone secretion, in Leydig Cells, Cell Line (PMID 25576683)
- 4,4'-bisphenol F affects regulation of cell population proliferation, in Spermatocytes, Cell Line (PMID 30196065)
- 4,4'-bisphenol F results in decreased spindle assembly involved in female meiosis, in Oocytes (PMID 33476676)
